Protoheme biosynthesis in Proteus mirabilis (strain HI4320)

Class: Porphyrin-containing compound metabolism

Sub-pathway: protoheme from protoporphyrin-IX
Step 1 of 1: Ferrochelatase, gene hemH (PMI2183), UniProt B4F1Q1, EC 4.98.1.1
  heme b + 2 H(+) = protoporphyrin IX + Fe(2+) [RHEA:22584]
  Location: Cytoplasm
  Function: Catalyzes the ferrous insertion into protoporphyrin IX.
  Evidence for the pathway: by sequence model
